Functional roles, each with the reactions it catalyses.

3-ketoacyl-CoA thiolase (EC 2.3.1.16)
  2 Acetyl-CoA <=> CoA + Acetoacetyl-CoA (rxn00178)
  Acetyl-CoA + Propionyl-CoA <=> CoA + 2-Methylacetoacetyl-CoA (rxn00676)
  Acetyl-CoA + Butyryl-CoA <=> CoA + 3-Oxohexanoyl-CoA (rxn00874)
  Acetyl-CoA + Octanoyl-CoA <=> CoA + 3-Oxodecanoyl-CoA (rxn02680)
  Acetyl-CoA + Myristoyl-CoA <=> CoA + 3-Oxopalmitoyl-CoA (rxn02804)
  Acetyl-CoA + Decanoyl-CoA <=> CoA + 3-Oxododecanoyl-CoA (rxn03243)
  Acetyl-CoA + Hexanoyl-CoA <=> CoA + 3-Oxooctanoyl-CoA (rxn03248)
  Acetyl-CoA + Lauroyl-CoA <=> CoA + 3-Oxotetradecanoyl-CoA (rxn06510)
Long-chain-fatty-acid--CoA ligase (EC 6.2.1.3)
  ATP + CoA + Palmitate <=> PPi + AMP + Palmitoyl-CoA (rxn00947)
  ATP + CoA + Acetoacetate <=> PPi + AMP + Acetoacetyl-CoA (rxn00988)
  ATP + CoA + H+ + fa1 <=> PPi + AMP + fa1coa (rxn05247)
  ATP + CoA + H+ + fa4 <=> PPi + AMP + fa4coa (rxn05248)
  ATP + CoA + H+ + fa3 <=> PPi + AMP + fa3coa (rxn05249)
  ATP + CoA + H+ + fa6 <=> PPi + AMP + fa6coa (rxn05250)
  ATP + CoA + H+ + fa12 <=> PPi + AMP + fa12coa (rxn05251)
  ATP + CoA + H+ + fa11 <=> PPi + AMP + fa11coa (rxn05252)
  ATP + CoA + Myristic acid <=> PPi + AMP + Myristoyl-CoA (rxn05736)
  ATP + CoA + H+ + octadecenoate <=> PPi + AMP + Octadecenoyl-CoA (rxn09448)
  ATP + CoA + ocdca <=> PPi + AMP + strcoa (rxn09449)
  ATP + CoA + H+ + hexadecenoate <=> PPi + AMP + Hexadecenoyl-CoA (rxn09450)
Biotin-protein ligase (EC 6.3.4.15)
  PPi + Biotinyl-5-AMP => ATP + H+ + BIOT (rxn00792)
  ATP + H2CO3 + Holo-[carboxylase] <=> ADP + Phosphate + H+ + Carboxybiotin-carboxyl-carrier protein (rxn06672)
Substrate-specific component BioY of biotin ECF transporter
  H2O [inside] + ATP [inside] + BIOT [outside] => ADP [inside] + Phosphate [inside] + H+ [inside] + BIOT [inside] (rxn05223)
Pimeloyl-CoA synthase (EC 6.2.1.14)
  ATP + CoA + Pimelate <=> PPi + AMP + Pimeloyl-CoA (rxn02296)
8-amino-7-oxononanoate synthase (EC 2.3.1.47)
  L-Alanine + H+ + Pimeloyl-CoA <=> CoA + CO2 + 8-Amino-7-oxononanoate (rxn02297)
Adenosylmethionine-8-amino-7-oxononanoate aminotransferase (EC 2.6.1.62)
  S-Adenosyl-L-methionine + 8-Amino-7-oxononanoate <=> 7-8-Diaminononanoate + S-Adenosyl-4-methylthio-2-oxobutanoate (rxn02312)
Dethiobiotin synthetase (EC 6.3.3.3)
  ATP + CO2 + 7-8-Diaminononanoate <=> ADP + Phosphate + 3 H+ + Dethiobiotin (rxn02277)
Biotin synthase (EC 2.8.1.6)
  S-Adenosyl-L-methionine + S + Dethiobiotin => L-Methionine + H+ + BIOT + 5'-Deoxyadenosine (rxn08180)
Biotin operon repressor
  ATP + H2CO3 + Holo-[carboxylase] <=> ADP + Phosphate + H+ + Carboxybiotin-carboxyl-carrier protein (rxn06672)

Name of this SEED subsystem: Biotin biosynthesis
Class: Cofactors, Vitamins, Prosthetic Groups, Pigments > Biotin